Relations of Homo sapiens GPRIN1 in Comparative Toxicogenomics Database, through Pathway Commons
Gene-to-gene relations here were derived automatically, often by joining two papers through a shared chemical. They need not mean that one gene acts on the other.

GPRIN1 has its expression controlled by TGFB1 [PMID 30165855].
GPRIN1 is affected by 17beta-estradiol [PMID 30165855, 31614463]; 2-methylcholine [PMID 21179406]; FR900359 [PMID 37730182]; N-Nitrosopyrrolidine [PMID 32234424]; O-methyleugenol [PMID 32234424]; Resveratrol [PMID 23557933, 25436977]; benzo[a]pyrene [PMID 27901495, 32234424]; butanal [PMID 26079696]; cadmium dichloride [PMID 26220685]; cisplatin [PMID 27392435]; coumarin [PMID 35688186]; dicrotophos [PMID 28302478]; endosulfan [PMID 26722802]; folic acid [PMID 21867686]; paracetamol [PMID 29067470]; permethrin [PMID 37047231]; sodium arsenite [PMID 34032870]; tunicamycin [PMID 22378314]; urethane [PMID 28818685]; valproic acid [PMID 29154799].